Curated chemical-gene interactions, Comparative Toxicogenomics Database
Organism: Oryctolagus cuniculus

The compound results in increased activity of protein:
- MAPK1, MAPK3, MMP2, SMPD3 (PMID 17561096)

Interactions in context:
- [the compound results in increased activity of MAOA protein] promotes the reaction [[Reactive Oxygen Species results in increased activity of MMP2 protein] which results in increased activity of SMPD3 protein] (PMID 17561096)
- Butylated Hydroxytoluene inhibits the reaction [the compound results in increased activity of MAPK1 protein] (PMID 17561096)
- N,N-dimethylsphingosine inhibits the reaction [the compound results in increased activity of MAPK1 protein] (PMID 17561096)
- N,N-dimethylsphingosine inhibits the reaction [the compound results in increased activity of MAPK3 protein] (PMID 17561096)
- Ro 41-1049 inhibits the reaction [the compound results in increased activity of MAPK3 protein] (PMID 17561096)
- [the compound results in increased activity of MMP2 protein] which results in increased activity of SMPD3 protein (PMID 17561096)
- batimastat inhibits the reaction [the compound results in increased activity of SMPD3 protein] (PMID 17561096)
- Butylated Hydroxytoluene inhibits the reaction [the compound results in increased activity of SMPD3 protein] (PMID 17561096)
- Ro 41-1049 inhibits the reaction [the compound results in increased activity of SMPD3 protein] (PMID 17561096)

Compound: Tyramine (MeSH D014439)
